DSPP: innate immunity interactions
Curated in InnateDB. Organism: Homo sapiens.

- DSPP interacts with MMP20 (physical association; DSPP dna). anti bait coimmunoprecipitation, squamous epithelial cell, head and neck squamous cell carcinoma cell line, PMID 25666817
- DSPP interacts with MMP20 (physical association; DSPP dna). chromatin immunoprecipitation assay, oral cancer cell line, PMID 25666817
- MMP20 interacts with DSPP (physical association; DSPP dna). chromatin immunoprecipitation assay, oral cancer cell line, PMID 25666817